EC 3.4.11.25: beta-peptidyl aminopeptidase

Reaction catalysed:
- Cleaves N-terminal beta-homoamino acids from peptides composed of 2 to 6 amino acids
Comments:
- Sphingosinicella xenopeptidilytica strain 3-2W4 is able to utilize the beta-peptides beta-homoVal-beta-homoAla-beta-homoLeu and beta-homoAla-beta-homoLeu as sole carbon and energy sources.
Class: Hydrolases (EC 3.-.-.-) > Acting on peptide bonds (peptidases) (EC 3.4.-.-) > Aminopeptidases (EC 3.4.11.-)

Swiss-Prot proteins (2 in 2 organisms):
- Sphingosinicella microcystinivorans: A0MTQ2
- Sphingosinicella xenopeptidilytica: bapA (Q52VH2)
